Nitrites
Mus musculus, Comparative Toxicogenomics Database, MeSH D009573

Interactions in context:
- CP protein results in increased abundance of Nitrites (PMID 17727827)
- SB 203580 inhibits the reaction [CP protein results in increased abundance of Nitrites] (PMID 17727827)
- HMOX1 protein inhibits the reaction [IFNG protein results in increased abundance of Nitrites] (PMID 23942037)
- HMOX1 protein inhibits the reaction [Lipopolysaccharides results in increased abundance of Nitrites] (PMID 23942037)
- HMOX1 protein promotes the reaction [2-tert-butylhydroquinone inhibits the reaction [IFNG protein results in increased abundance of Nitrites]] (PMID 23942037)
- HMOX1 protein promotes the reaction [carnosol inhibits the reaction [IFNG protein results in increased abundance of Nitrites]] (PMID 23942037)
- 2,2'-dihydroxychalcone inhibits the reaction [IFNG protein results in increased abundance of Nitrites] (PMID 23942037)
- 2-tert-butylhydroquinone inhibits the reaction [IFNG protein results in increased abundance of Nitrites] (PMID 23942037)
- 5-nitro-2-(3-phenylpropylamino)benzoic acid inhibits the reaction [[TNF protein co-treated with IFNG protein] results in increased chemical synthesis of Nitrites] (PMID 9918806)
- aristolochic acid I inhibits the reaction [[Lipopolysaccharides co-treated with IFNG protein] results in increased abundance of Nitrites] (PMID 24412304)
- carnosol inhibits the reaction [IFNG protein results in increased abundance of Nitrites] (PMID 23942037)
- cobaltiprotoporphyrin inhibits the reaction [IFNG protein results in increased abundance of Nitrites] (PMID 23942037)
- [Curcumin co-treated with piperine] inhibits the reaction [IFNG protein results in increased abundance of Nitrites] (PMID 23942037)
- Dimethyl Fumarate inhibits the reaction [IFNG protein results in increased abundance of Nitrites] (PMID 23942037)
- eriodictyol inhibits the reaction [IFNG protein results in increased abundance of Nitrites] (PMID 23942037)
- IFNG protein results in increased abundance of Nitrites (PMID 12845421, 17727827, 23942037)
- [IL1B protein co-treated with IFNG protein] results in increased abundance of Nitrites (PMID 10967106, 19071154)
- IL4 protein inhibits the reaction [[TNF protein co-treated with IFNG protein] results in increased chemical synthesis of Nitrites] (PMID 9918806)
- Industrial Waste inhibits the reaction [[Lipopolysaccharides co-treated with IFNG protein] results in increased abundance of Nitrites] (PMID 21396992)
- isoliquiritigenin inhibits the reaction [IFNG protein results in increased abundance of Nitrites] (PMID 23942037)
- [Lipopolysaccharides co-treated with IFNG protein] results in increased abundance of Nitrites (PMID 21396992, 24412304)
- NFE2L2 protein inhibits the reaction [IFNG protein results in increased abundance of Nitrites] (PMID 23942037)
- NFE2L2 protein promotes the reaction [2-tert-butylhydroquinone inhibits the reaction [IFNG protein results in increased abundance of Nitrites]] (PMID 23942037)
- NFE2L2 protein promotes the reaction [carnosol inhibits the reaction [IFNG protein results in increased abundance of Nitrites]] (PMID 23942037)
- plumbagin inhibits the reaction [IFNG protein results in increased abundance of Nitrites] (PMID 23942037)
- pyrrolidine dithiocarbamic acid inhibits the reaction [IFNG protein results in increased abundance of Nitrites] (PMID 12845421)
- salvin inhibits the reaction [IFNG protein results in increased abundance of Nitrites] (PMID 23942037)
- sulforaphane inhibits the reaction [IFNG protein results in increased abundance of Nitrites] (PMID 23942037)
- sulforaphane inhibits the reaction [[IL1B protein co-treated with IFNG protein] results in increased abundance of Nitrites] (PMID 19071154)
- tin protoporphyrin IX inhibits the reaction [carnosol inhibits the reaction [IFNG protein results in increased abundance of Nitrites]] (PMID 23942037)
- tin protoporphyrin IX inhibits the reaction [cobaltiprotoporphyrin inhibits the reaction [IFNG protein results in increased abundance of Nitrites]] (PMID 23942037)
- tin protoporphyrin IX inhibits the reaction [[Curcumin co-treated with piperine] inhibits the reaction [IFNG protein results in increased abundance of Nitrites]] (PMID 23942037)
- tin protoporphyrin IX inhibits the reaction [Dimethyl Fumarate inhibits the reaction [IFNG protein results in increased abundance of Nitrites]] (PMID 23942037)
- tin protoporphyrin IX inhibits the reaction [sulforaphane inhibits the reaction [IFNG protein results in increased abundance of Nitrites]] (PMID 23942037)
- [TNF protein co-treated with IFNG protein] results in increased chemical synthesis of Nitrites (PMID 9918806)
- Tosyllysine Chloromethyl Ketone inhibits the reaction [IFNG protein results in increased abundance of Nitrites] (PMID 12845421)
- oxymatrine inhibits the reaction [IL1B protein results in increased abundance of Nitrites] (PMID 37196756)
- MST1R protein affects the reaction [nickel sulfate results in increased abundance of Nitrites] (PMID 11751209)
- NFE2L2 protein inhibits the reaction [Lipopolysaccharides results in increased abundance of Nitrites] (PMID 23942037)
- NFE2L2 protein promotes the reaction [2-tert-butylhydroquinone inhibits the reaction [Lipopolysaccharides results in increased abundance of Nitrites]] (PMID 23942037)
- NFE2L2 protein promotes the reaction [carnosol inhibits the reaction [Lipopolysaccharides results in increased abundance of Nitrites]] (PMID 23942037)
- NFE2L2 protein promotes the reaction [Dimethyl Fumarate inhibits the reaction [Lipopolysaccharides results in increased abundance of Nitrites]] (PMID 23942037)
- Atenolol inhibits the reaction [Carvedilol inhibits the reaction [[Lipopolysaccharides results in increased expression of NOS2 protein] which results in increased abundance of Nitrites]] (PMID 19439816)
- Atenolol inhibits the reaction [Dopamine inhibits the reaction [[Lipopolysaccharides results in increased expression of NOS2 protein] which results in increased abundance of Nitrites]] (PMID 19439816)
- Atenolol inhibits the reaction [Epinephrine inhibits the reaction [[Lipopolysaccharides results in increased expression of NOS2 protein] which results in increased abundance of Nitrites]] (PMID 19439816)
- Atenolol inhibits the reaction [Norepinephrine inhibits the reaction [[Lipopolysaccharides results in increased expression of NOS2 protein] which results in increased abundance of Nitrites]] (PMID 19439816)
- Carvedilol inhibits the reaction [Dopamine inhibits the reaction [[Lipopolysaccharides results in increased expression of NOS2 protein] which results in increased abundance of Nitrites]] (PMID 19439816)
- Carvedilol inhibits the reaction [[Lipopolysaccharides results in increased expression of NOS2 protein] which results in increased abundance of Nitrites] (PMID 19439816)
- Chlorogenic Acid inhibits the reaction [[Tetradecanoylphorbol Acetate results in increased expression of NOS2 protein] which results in increased abundance of Nitrites] (PMID 20026373)
- Dopamine inhibits the reaction [[Lipopolysaccharides results in increased expression of NOS2 protein] which results in increased abundance of Nitrites] (PMID 19439816)
- Dronabinol inhibits the reaction [[Lipopolysaccharides results in increased expression of NOS2 mRNA] which results in increased abundance of Nitrites] (PMID 8700141)
- Epinephrine inhibits the reaction [[Lipopolysaccharides results in increased expression of NOS2 protein] which results in increased abundance of Nitrites] (PMID 19439816)
- Flurbiprofen inhibits the reaction [[Lipopolysaccharides results in increased expression of NOS2 mRNA] which results in increased chemical synthesis of Nitrites] (PMID 11405284)
- ganglioside, GD1a analog inhibits the reaction [[lipopolysaccharide, E. coli O26-B6 results in increased activity of NOS2 protein] which results in increased secretion of Nitrites] (PMID 31202640)
- ganglioside, GD1a inhibits the reaction [[lipopolysaccharide, E. coli O26-B6 results in increased activity of NOS2 protein] which results in increased secretion of Nitrites] (PMID 31202640)
- ganglioside, GD1b analog inhibits the reaction [[lipopolysaccharide, E. coli O26-B6 results in increased activity of NOS2 protein] which results in increased secretion of Nitrites] (PMID 31202640)
- ganglioside, GD1b inhibits the reaction [[lipopolysaccharide, E. coli O26-B6 results in increased activity of NOS2 protein] which results in increased secretion of Nitrites] (PMID 31202640)
- Hydrolyzable Tannins inhibits the reaction [[Tetradecanoylphorbol Acetate results in increased expression of NOS2 protein] which results in increased abundance of Nitrites] (PMID 20026373)
- Leukotriene B4 inhibits the reaction [[Zymosan results in increased expression of NOS2 protein] which results in increased chemical synthesis of Nitrites] (PMID 11454666)
- Leukotriene C4 inhibits the reaction [[Zymosan results in increased expression of NOS2 protein] which results in increased chemical synthesis of Nitrites] (PMID 11454666)
- [lipopolysaccharide, E. coli O26-B6 results in increased activity of NOS2 protein] which results in increased secretion of Nitrites (PMID 31202640)
- [Lipopolysaccharides results in increased expression of NOS2 mRNA] which results in increased abundance of Nitrites (PMID 8700141)
- [Lipopolysaccharides results in increased expression of NOS2 mRNA] which results in increased chemical synthesis of Nitrites (PMID 11405284)
- [Lipopolysaccharides results in increased expression of NOS2 protein] which results in increased abundance of Nitrites (PMID 19439816)
- neurostatin inhibits the reaction [[lipopolysaccharide, E. coli O26-B6 results in increased activity of NOS2 protein] which results in increased secretion of Nitrites] (PMID 31202640)
- Norepinephrine inhibits the reaction [[Lipopolysaccharides results in increased expression of NOS2 protein] which results in increased abundance of Nitrites] (PMID 19439816)
- Prazosin inhibits the reaction [Carvedilol inhibits the reaction [[Lipopolysaccharides results in increased expression of NOS2 protein] which results in increased abundance of Nitrites]] (PMID 19439816)
- Prazosin inhibits the reaction [Dopamine inhibits the reaction [[Lipopolysaccharides results in increased expression of NOS2 protein] which results in increased abundance of Nitrites]] (PMID 19439816)
- Prazosin inhibits the reaction [Epinephrine inhibits the reaction [[Lipopolysaccharides results in increased expression of NOS2 protein] which results in increased abundance of Nitrites]] (PMID 19439816)
- Prazosin inhibits the reaction [Norepinephrine inhibits the reaction [[Lipopolysaccharides results in increased expression of NOS2 protein] which results in increased abundance of Nitrites]] (PMID 19439816)
- protocatechuic acid inhibits the reaction [[Tetradecanoylphorbol Acetate results in increased expression of NOS2 protein] which results in increased abundance of Nitrites] (PMID 20026373)
- [Tetradecanoylphorbol Acetate results in increased expression of NOS2 protein] which results in increased abundance of Nitrites (PMID 20026373)
- trisialoganglioside GT1 analog inhibits the reaction [[lipopolysaccharide, E. coli O26-B6 results in increased activity of NOS2 protein] which results in increased secretion of Nitrites] (PMID 31202640)
- trisialoganglioside GT1 inhibits the reaction [[lipopolysaccharide, E. coli O26-B6 results in increased activity of NOS2 protein] which results in increased secretion of Nitrites] (PMID 31202640)
- ZM 230487 inhibits the reaction [[Zymosan results in increased expression of NOS2 protein] which results in increased chemical synthesis of Nitrites] (PMID 11454666)
- [Zymosan results in increased expression of NOS2 protein] which results in increased abundance of Nitrites (PMID 11454666)
- NT5E protein affects the reaction [nimesulide inhibits the reaction [lipopolysaccharide, Escherichia coli O111 B4 results in increased abundance of Nitrites]] (PMID 27188793)
- [GW 7647 binds to and results in increased activity of PPARA protein] inhibits the reaction [Lipopolysaccharides results in increased abundance of Nitrites] (PMID 17891158)
- TLR2 protein affects the reaction [lipoteichoic acid results in increased abundance of Nitrites] (PMID 19573522)
- TNF protein promotes the reaction [Endotoxins results in increased abundance of Nitrites] (PMID 15659313)

Effects on cell and tissue processes:
- [[Air Pollutants results in increased abundance of Particulate Matter] which affects cellular nitric oxide homeostasis] which results in increased abundance of Nitrites, in RAW 264.7 Cells, Extracellular Fluid (PMID 36008994)
- [lipopolysaccharide, Escherichia coli O111 B4 affects cellular nitric oxide homeostasis] which results in increased export of Nitrites, in RAW 264.7 Cells, Extracellular Fluid (PMID 36008994)
- [Rotenone affects cellular nitrogen compound metabolic process] which results in increased abundance of Nitrites, in Neural Stem Cells, Cell Line, Tumor (PMID 25428620)
- astaxanthine inhibits the reaction [[[Vehicle Emissions results in increased abundance of Particulate Matter] which results in increased detection of oxidative stress] which results in increased abundance of Nitrites], in Microglia, Cell Line (PMID 33008094)
- [Dextran Sulfate results in increased detection of oxidative stress] which results in increased abundance of Nitrites, in Colon (PMID 36577154)
- dihydroactinidiolide inhibits the reaction [[Scopolamine affects detection of oxidative stress] which results in increased abundance of Nitrites], in Brain (PMID 34371027)
- Donepezil inhibits the reaction [[Scopolamine affects detection of oxidative stress] which results in increased abundance of Nitrites], in Brain (PMID 34371027)
- ferulic acid inhibits the reaction [[Silicon Dioxide affects detection of oxidative stress] which results in increased abundance of Nitrites], in Lung (PMID 33428986)
- [lipopolysaccharide, Escherichia coli O111 B4 results in increased detection of oxidative stress] which results in increased abundance of Nitrites, in RAW 264.7 Cells (PMID 36577154)
- nuciferine inhibits the reaction [[Dextran Sulfate results in increased detection of oxidative stress] which results in increased abundance of Nitrites], in Colon (PMID 36577154)
- nuciferine inhibits the reaction [[lipopolysaccharide, Escherichia coli O111 B4 results in increased detection of oxidative stress] which results in increased abundance of Nitrites], in RAW 264.7 Cells (PMID 36577154)
- [Scopolamine affects detection of oxidative stress] which results in increased abundance of Nitrites, in Brain (PMID 34371027)
- [Silicon Dioxide affects detection of oxidative stress] which results in increased abundance of Nitrites, in Lung (PMID 33428986)
- [[Vehicle Emissions results in increased abundance of Particulate Matter] which results in increased detection of oxidative stress] which results in increased abundance of Nitrites, in Microglia, Cell Line (PMID 33008094)
- 2-(4-(2-carboxyethyl)phenethylamino)-5'-N-ethylcarboxamidoadenosine inhibits the reaction [[lipopolysaccharide, Escherichia coli O111 B4 results in increased macrophage activation] which results in increased abundance of Nitrites], in Monocytes, Cell Line (PMID 27188793)
- alpha,beta-methyleneadenosine 5'-diphosphate inhibits the reaction [nimesulide inhibits the reaction [[lipopolysaccharide, Escherichia coli O111 B4 results in increased macrophage activation] which results in increased abundance of Nitrites]], in Monocytes, Cell Line (PMID 27188793)
- Celecoxib inhibits the reaction [[lipopolysaccharide, Escherichia coli O111 B4 results in increased macrophage activation] which results in increased abundance of Nitrites], in Monocytes, Cell Line (PMID 27188793)
- [lipopolysaccharide, Escherichia coli O111 B4 results in increased macrophage activation] which results in increased abundance of Nitrites, in Monocytes, Cell Line (PMID 27188793)
- nimesulide inhibits the reaction [[lipopolysaccharide, Escherichia coli O111 B4 results in increased macrophage activation] which results in increased abundance of Nitrites], in Monocytes, Cell Line (PMID 27188793)
- ZM 241385 inhibits the reaction [2-(4-(2-carboxyethyl)phenethylamino)-5'-N-ethylcarboxamidoadenosine inhibits the reaction [[lipopolysaccharide, Escherichia coli O111 B4 results in increased macrophage activation] which results in increased abundance of Nitrites]], in Monocytes, Cell Line (PMID 27188793)
- ZM 241385 inhibits the reaction [nimesulide inhibits the reaction [[lipopolysaccharide, Escherichia coli O111 B4 results in increased macrophage activation] which results in increased abundance of Nitrites]], in Monocytes, Cell Line (PMID 27188793)
- [Acetaminophen results in increased nitrate metabolic process] which results in increased abundance of Nitrites, in Liver (PMID 26265018)
- Acetylcarnitine inhibits the reaction [[Acetaminophen results in increased nitrate metabolic process] which results in increased abundance of Nitrites], in Liver (PMID 26265018)
- [AGT protein affects nitric oxide metabolic process] which results in increased abundance of Nitrites, in Microglia, Cell Line, Transformed (PMID 34516974)
- biochanin A inhibits the reaction [[Dextran Sulfate affects nitric oxide metabolic process] which results in increased abundance of Nitrites], in Colon (PMID 38764152)
- biochanin A inhibits the reaction [[lipopolysaccharide, Escherichia coli O111 B4 affects nitric oxide metabolic process] which results in increased abundance of Nitrites], in RAW 264.7 Cells (PMID 38764152)
- [Cyclophosphamide affects nitric oxide metabolic process] which results in increased abundance of Nitrites, in Heart (PMID 38278497)
- [Dextran Sulfate affects nitric oxide metabolic process] which results in increased abundance of Nitrites, in Colon (PMID 38764152)
- [Dextran Sulfate results in increased nitric oxide metabolic process] which results in increased abundance of Nitrites, in Colon (PMID 26190278)
- Fenofibrate inhibits the reaction [[Cyclophosphamide affects nitric oxide metabolic process] which results in increased abundance of Nitrites], in Heart (PMID 38278497)
- geraniol inhibits the reaction [[Dextran Sulfate results in increased nitric oxide metabolic process] which results in increased abundance of Nitrites], in Colon (PMID 26190278)
- [IL1B protein affects nitric oxide metabolic process] which results in increased abundance of Nitrites, in Cartilage, Chondrocytes, Cells, Cultured (PMID 38122922)
- levocabastine inhibits the reaction [[Cyclophosphamide affects nitric oxide metabolic process] which results in increased abundance of Nitrites], in Heart (PMID 38278497)
- [lipopolysaccharide, Escherichia coli O111 B4 affects nitric oxide metabolic process] which results in increased abundance of Nitrites, in RAW 264.7 Cells (PMID 32677756, 38764152)
- [[Lipopolysaccharides co-treated with Galactosamine] affects nitric oxide metabolic process] which results in increased abundance of Nitrites, in Liver (PMID 32453893)
- NFE2L2 protein affects the reaction [ruscogenin inhibits the reaction [[IL1B protein affects nitric oxide metabolic process] which results in increased abundance of Nitrites]], in Cartilage, Chondrocytes, Cells, Cultured (PMID 38122922)
- Oleanolic Acid inhibits the reaction [[Paraquat affects nitric oxide metabolic process] which results in increased abundance of Nitrites], in Lung (PMID 21801858)
- [Paraquat affects nitric oxide metabolic process] which results in increased abundance of Nitrites, in Lung (PMID 21801858)
- pipoxolan inhibits the reaction [[lipopolysaccharide, Escherichia coli O111 B4 affects nitric oxide metabolic process] which results in increased abundance of Nitrites], in RAW 264.7 Cells (PMID 32677756)
- ruscogenin inhibits the reaction [[IL1B protein affects nitric oxide metabolic process] which results in increased abundance of Nitrites], in Cartilage, Chondrocytes, Cells, Cultured (PMID 38122922)
- Sulfasalazine inhibits the reaction [[Dextran Sulfate affects nitric oxide metabolic process] which results in increased abundance of Nitrites], in Colon (PMID 38764152)
- 2-(7-(3,4-dimethoxyphenyl)imidazo(1,2-c)pyrimidin-5-ylamino)nicotinamide inhibits the reaction [[lipopolysaccharide, Escherichia coli O111 B4 affects nitrite transport] which results in increased export of Nitrites], in Microglia, Cell Line, Extracellular Fluid (PMID 35681471)
- 2-chloro-5-nitrobenzanilide inhibits the reaction [nuciferine inhibits the reaction [[lipopolysaccharide, E coli O55-B5 affects nitrite transport] which results in increased secretion of Nitrites]], in Microglia, Cell Line, Transformed (PMID 30056259)
- Dexamethasone inhibits the reaction [[Lipopolysaccharides results in increased nitrite transport] which results in increased secretion of Nitrites], in Microglia, Cell Line, Transformed (PMID 37777167)
- [lipopolysaccharide, E coli O55-B5 affects nitrite transport] which results in increased secretion of Nitrites, in Microglia, Cell Line, Transformed (PMID 30056259)
- [lipopolysaccharide, Escherichia coli O111 B4 affects nitrite transport] which results in increased export of Nitrites, in Microglia, Cell Line, Extracellular Fluid (PMID 35681471)
- [Lipopolysaccharides results in increased nitrite transport] which results in increased secretion of Nitrites, in Microglia, Cell Line, Transformed (PMID 37777167)
- macrosphelide A inhibits the reaction [[Lipopolysaccharides results in increased nitrite transport] which results in increased secretion of Nitrites], in Microglia, Cell Line, Transformed (PMID 37777167)
- macrosphelide B inhibits the reaction [[Lipopolysaccharides results in increased nitrite transport] which results in increased secretion of Nitrites], in Microglia, Cell Line, Transformed (PMID 37777167)
- macrosphelide J analog inhibits the reaction [[Lipopolysaccharides results in increased nitrite transport] which results in increased secretion of Nitrites], in Microglia, Cell Line, Transformed (PMID 37777167)
- NFE2L2 protein affects the reaction [macrosphelide B inhibits the reaction [[Lipopolysaccharides results in increased nitrite transport] which results in increased secretion of Nitrites]], in Microglia, Cell Line, Transformed (PMID 37777167)
- nuciferine inhibits the reaction [[lipopolysaccharide, E coli O55-B5 affects nitrite transport] which results in increased secretion of Nitrites], in Microglia, Cell Line, Transformed (PMID 30056259)
- tin protoporphyrin IX inhibits the reaction [macrosphelide B inhibits the reaction [[Lipopolysaccharides results in increased nitrite transport] which results in increased secretion of Nitrites]], in Microglia, Cell Line, Transformed (PMID 37777167)
- [Asbestos, Crocidolite results in increased positive regulation of nitric oxide biosynthetic process] which results in increased abundance of Nitrites, in Peritoneal Cavity (PMID 26678224)
- Lignans inhibits the reaction [[Asbestos, Crocidolite results in increased positive regulation of nitric oxide biosynthetic process] which results in increased abundance of Nitrites], in Peritoneal Cavity (PMID 26678224)
- [Lipopolysaccharides results in increased positive regulation of nitric oxide biosynthetic process] which results in increased secretion of Nitrites, in Microglia, Cells, Cultured (PMID 27444121)
- 9-phenanthrol inhibits the reaction [[Lipopolysaccharides affects reactive nitrogen species metabolic process] which results in increased abundance of Nitrites], in Microglia, Cell Line, Transformed (PMID 27246103)
- [Fluorouracil affects reactive nitrogen species metabolic process] which results in increased abundance of Nitrites, in Colon, Cell Line, Tumor (PMID 35235860)
- Fluorouracil promotes the reaction [[Valsartan affects reactive nitrogen species metabolic process] which results in increased abundance of Nitrites], in Colon, Cell Line, Tumor (PMID 35235860)
- Glyburide inhibits the reaction [[Lipopolysaccharides affects reactive nitrogen species metabolic process] which results in increased abundance of Nitrites], in Microglia, Cell Line, Transformed (PMID 27246103)
- [Lipopolysaccharides affects reactive nitrogen species metabolic process] which results in increased abundance of Nitrites, in Microglia, Cell Line, Transformed (PMID 27246103)
- [Tobacco Smoke Pollution affects reactive nitrogen species metabolic process] which results in increased abundance of Nitrites, in Lung (PMID 32726580)
- [Valsartan affects reactive nitrogen species metabolic process] which results in increased abundance of Nitrites, in Colon, Cell Line, Tumor (PMID 35235860)
- Valsartan promotes the reaction [[Fluorouracil affects reactive nitrogen species metabolic process] which results in increased abundance of Nitrites], in Colon, Cell Line, Tumor (PMID 35235860)
